NSA2 (SGD:S000000928)
Organism: Saccharomyces cerevisiae S288C
Type: Gene Ontology causal activity model

Annotated activities:
- NSA2 acts in maturation of LSU-rRNA from tricistronic rRNA transcript (SSU-rRNA, 5.8S rRNA, LSU-rRNA) [PMID 16861225]
- NSA2 acts in ribosomal large subunit biogenesis [PMID 11583614]
- NSA2 acts in maturation of 5.8S rRNA from tricistronic rRNA transcript (SSU-rRNA, 5.8S rRNA, LSU-rRNA) [PMID 16861225]
- NSA2 has no recorded molecular function [GO_REF:0000015]
Other statements:
- NSA2 (located in nucleus) [PMID 10684247]
- NSA2 (part of preribosome, large subunit precursor) [PMID 16861225]